MNXR145706: reaction in the MetaNetX namespace

Reaction: Acetyl-cystine-bimane (MNXM7016) + 1D-myo-inositol 2-amino-2-deoxy-alpha-D-glucopyranoside (MNXM727586) = Bimane conjugated mycothiol (mtb) (MNXM7133) + H2O (WATER)
Not balanced or not checked.
Compounds:
- Acetyl-cystine-bimane (MNXM7016; biggM:acysbmn)
- 1D-myo-inositol 2-amino-2-deoxy-alpha-D-glucopyranoside (MNXM727586; chebi:58886), C12H24NO10, charge 1, SMILES [NH3+][C@H]1[C@@H](O[C@@H]2[C@H](O)[C@H](O)[C@@H](O)[C@H](O)[C@H]2O)O[C@H](CO)[C@@H](O)[C@@H]1O
- Bimane conjugated mycothiol (mtb) (MNXM7133; biggM:bmnmsh)
- H2O (WATER; mnx:WATER), H2O, charge 0, SMILES [H]O[H]

The same reaction in each source database:
- BiGG MSHAMID: 1D-myo-inositol 2-deoxy-D-glucopyranoside + Acetyl-cystine-bimane = H2O H2O + Bimane conjugated mycothiol (mtb)
